PROK1: pathway-derived functional interactions
Reactome functional interaction network. Organism: Homo sapiens.

PROK1 is acted on by [catalysis, shared input] CYSLTR1, CYSLTR2.
PROK1 is functionally linked, without direction, to [same complex, shared input] GNA11, GNA14, GNA15, GNAQ, GNB1, GNG2, PROKR1, PROKR2.